cobaltous chloride
Chlorocebus sabaeus, Comparative Toxicogenomics Database, MeSH C018021

Cobaltous chloride results in decreased expression of mRNA:
- SOD3 (PMID 19031313)

Cobaltous chloride results in decreased expression of protein:
- SOD3 (PMID 19031313)

Interactions in context:
- 6-hydroxy-2,5,7,8-tetramethylchroman-2-carboxylic acid inhibits the reaction [cobaltous chloride results in decreased expression of SOD3 mRNA] (PMID 19031313)
- SB 203580 inhibits the reaction [cobaltous chloride results in decreased expression of SOD3 mRNA] (PMID 19031313)
